Insulin signal transduction system in individuals with normal glucose tolerance (see text for a detailed discussion)
Insulin resistance, lipotoxicity, type 2 diabetes and atherosclerosis: the missing links. The Claude Bernard Lecture 2009. R. A. DeFronzo. Diabetologia. 2010 Jul;53(7):1270-1287. PMC2877338, F4

a Insulin signal transduction system in individuals with normal glucose tolerance (see text for a detailed discussion). NOS, nitric oxide synthase. b In type 2 diabetic participants insulin signalling is impaired at the level of IRS-1 leading to decreased glucose transport/phosphorylation/metabolism and impaired nitric oxide synthase activation/endothelial function. At the same time, insulin signalling through the MAP kinase pathway is normally sensitive to insulin. The compensatory hyperinsulinaemia (due to insulin resistance in the IRS-1/PI-3 kinase pathway) results in excessive stimulation of this pathway, which is involved in inflammation, cell proliferation and atherogenesis (see text for a detailed discussion). SHC, Src homology collagen. Reproduced from DeFronzo []
